# CYP2S1 protein (gene CYP2S1, UniProt A6QLC0, BMDBP01462)

Organism: Bos taurus
Type: enzyme
General function: Secondary metabolites biosynthesis, transport and catabolism

## Associated metabolites
Iron; Heme